A drug

Properties:
- Formula: C12H22O11
- Exact mass: 342.1162
- Mol weight: 342.30

Efficacy:
- Pharmaceutic aid (flavor, tablet excipient, vehicle, solid carrier)

This drug is Sucrose (JP18/NF).
KEGG drug D00025
Also called: White soft sugar (JP18); Sugar, compressible (NF); Sugar, confectioner's (NF); Sugar spheres (NF); Sucrose, purified; Sucrose (TN)

Classification:
- Therapeutic category of drugs in Japan > 7  Agents not mainly for therapeutic purpose > 71  Dispensing medicines > 714  Flavorings, deodorants, coloring agents > 7149  Others
- Risk category of Japanese OTC drugs > Third-class OTC drugs > Inorganic and organic chemicals > White soft sugar
- Drugs listed in the Japanese Pharmacopoeia > Chemicals

Comment:
- Same as: C00089
- Therapeutic category: 7149
- Product: D00025<JP>
- Product (mixture): D04812<JP> D08810<JP>

Cross-references:
- CAS: 57-50-1
- PubChem: 7847093
- ChEBI: 17992
- PDB-CCD: SUC[PDBj]
- LigandBox: D00025
- NIKKAJI: J4.581K
